tomm70a (ZFIN:ZDB-GENE-030131-8173)
GO-CAM causal activity model. Organism: Danio rerio.

Annotated activities:
- tomm70 acts causally upstream of or within ventricular cardiac muscle cell development [mutant phenotype: PMID 25022898]